Threonine biosynthesis in Acetobacter tropicalis
Subsystem of Ankrah2021 - Genome scale metabolic model of Drosophila gut microbe Acetobacter tropicalis (BioModels MODEL2002040004), a genome-scale metabolic model of Acetobacter tropicalis. It holds 4 reactions and 3 genes.

reaction | equation | compartment | EC | gene rule | PMID
Homoserine dehydrogenase (NADPH) | L-Aspartate 4-semialdehyde + H+ + Nicotinamide adenine dinucleotide phosphate - reduced -> L-Homoserine + Nicotinamide adenine dinucleotide phosphate | cytoplasm | 1.1.1.3 | AtDm6_0792 | -
Homoserine kinase | ATP + L-Homoserine -> ADP + H+ + O-Phospho-L-homoserine | cytoplasm | 2.7.1.39 | AtDm6_3299 | -
Threonine synthase | H2O + O-Phospho-L-homoserine -> Phosphate + L-Threonine | cytoplasm | 4.2.3.1 | AtDm6_2354 | -
Homoserine dehydrogenase  NADH   irreversible | L-Aspartate 4-semialdehyde + H+ + Nicotinamide adenine dinucleotide - reduced -> L-Homoserine + Nicotinamide adenine dinucleotide | cytoplasm | 1.1.1.3 | AtDm6_0792 | -